cinnamyl-alcohol:NADP+ oxidoreductase
KEGG reaction R03054

[Equation]
Cinnamaldehyde + NADPH + H+ <=> Cinnamyl alcohol + NADP+

[Compounds]
  NADPH (C00005, C21H30N7O17P3)
  NADP+ (C00006, C21H29N7O17P3)
  H+ (C00080, H)
  Cinnamaldehyde (C00903, C9H8O)
  Cinnamyl alcohol (C02394, C9H10O)

[Substrate-product pairs]
  NADPH / NADP+ (RC00001)
  Cinnamaldehyde / Cinnamyl alcohol (RC00649)

[Enzymes]
  cinnamyl-alcohol dehydrogenase (EC 1.1.1.195)

[Cross-references]
  RHEA: 10395
